Apoptosis by IRFs
The multiple roles of interferon regulatory factor family in health and disease. Lian Wang, et al. Signal Transduct Target Ther. 2024;9(NA). PMC11486635, F3

Regulation of apoptosis by IRFs. IRF-1 is a tumor suppressor and a regulatory factor of the IFN-γ system, with IFN-γ promoting the expression of IRF-1. IFN-α also induces the rapid phosphorylation and DNA-binding activity of STAT-1, followed by the accumulation of IRF-1 and IRF7. These two transcription factors bind to the TRAIL promoter and induce TRAIL expression. TRAIL is a key participant in the apoptotic pathway and plays a significant role in IFN-induced cell killing. IRF-3 is also involved in the transcriptional induction of TRAIL, where it transactivates the TRAIL promoter upon viral infection, upregulating TRAIL transcription. Conversely, IRF4 actively inhibits the transactivation mediated by IRF1. IRF3 triggers apoptosis through the RIPA pathway, which depends on the linear ubiquitination of specific lysine residues of IRF3. Within the RIPA signaling pathway, IRF3 interacts with the pro-apoptotic protein Bax to form the IRF3-Bax complex and translocates to the mitochondria, catalyzing the release of cytochrome C into the cytoplasm, subsequently activating Caspase, and ultimately leading to apoptosis. Otulin, a deubiquitinase that removes linear ubiquitin chains, inhibits RIPA by deubiquitinating IRF3 in virus-infected cells

Possible Homo sapiens genes, matched automatically to the figure's text: IFNAR1, IFNAR2, IFNGR1, IFNGR2, JAK1, TYK2, JAK2, STAT1, STAT2, FADD, IRF3, IRF1, IRF7, TBK1, TRAF3, TRAF2, MAVS, TRAF6, BAX, OTULIN, BID, APAF1, IRF4
